MNXR179214: L-Ala-D/L-Glu epimerase

Reaction: ala-L-glu-D (MNXM491145) = Ala L glu L (MNXM8263)
Not balanced or not checked.

The same reaction in each source database:
- ModelSEED rxn30454 (L-Ala-D/L-Glu epimerase; ALAGLUEP): ala-L-glu-L = ala-L-glu-D
